# V/A-type H+/Na+-transporting ATPase subunit I
KEGG ortholog K02123
Symbol: ATPVI, ntpI, atpI

Pathways
* Oxidative phosphorylation (map00190)
* Metabolic pathways (map01100)

Modules
* V/A-type ATPase, prokaryotes (M00159)

Cross-references
* COG: COG1269
* TC: 3.A.2.2 3.A.2.3

References
* Takase K et al. Sequencing and characterization of the ntp gene cluster for vacuolar-type Na(+)-translocating ATPase of Enterococcus hirae. J Biol Chem 269:11037-44 (1994) PMID:8157629
* Yamamoto M et al. Interaction and stoichiometry of the peripheral stalk subunits NtpE and NtpF and the N-terminal hydrophilic domain of NtpI of Enterococcus hirae V-ATPase. J Biol Chem 283:19422-31 (2008) doi:10.1074/jbc.M801772200
